BioModels MODEL2301090001: Koeller2021 - PBPK model of ICG liver function tests

Organism: Homo sapiens
Publication: PMID 34880771

Physiollogically based pharmacokinetic (PBPK) model of indocyanine-green (ICG) liver function tests.
Publication: Prediction of Survival After Partial Hepatectomy Using a Physiologically Based Pharmacokinetic Model of Indocyanine Green Liver Function Tests. | Adrian Köller, Grzegorzewski Jan, Hans-Michael Tautenhahn, Matthias König | Frontiers in physiology 2021 , Volume 12 , pages: 730418 , PubMed ID: 34880771 | Institute for Theoretical Biology, Institute of Biology, Humboldt University, Berlin, Germany | The evaluation of hepatic function and functional capacity of the liver are essential tasks in hepatology as well as in hepatobiliary surgery. Indocyanine green (ICG) is a widely applied test compound that is used in clinical routine to evaluate hepatic function. Important questions for the functional evaluation with ICG in the context of hepatectomy are how liver disease such as cirrhosis alters ICG elimination, and if postoperative survival can be predicted from preoperative ICG measurements. Within this work a physiologically based pharmacokinetic (PBPK) model of ICG was developed and applied to the prediction of the effects of a liver resection under various degrees of cirrhosis. For the parametrization of the computational model and validation of model predictions a database of ICG pharmacokinetic data was established. The model was applied (i) to study the effect of liver cirrhosis and liver resection on ICG pharmacokinetics; and (ii) to evaluate the model-based prediction of postoperative ICG-R15 (retention ratio 15 min after administration) as a measure for postoperative outcome. Key results are the accurate prediction of changes in ICG pharmacokinetics caused by liver cirrhosis and postoperative changes of ICG-elimination after liver resection, as validated with a wide range of data sets. Based on the PBPK model, individual survival after liver resection could be classified, demonstrating its potential value as a clinical tool.

Compartments: bile (size 1) FMA:62971, NCIT:C13192; rest of body (size 1) FMA:62955, NCIT:C14250; gastrointestinal tract (size 1) FMA:71132, BTO:0000511; liver (size 1) FMA:7197, BTO:0000759; lung (size 1) FMA:7195, BTO:0000763; venous plasma (size 1) BTO:0000131, NCIT:C13356; arterial plasma (size 1) BTO:0000131, NCIT:C13356; portal plasma (size 1) BTO:0000131, NCIT:C13356; hepatic venous plasma (size 1) BTO:0000131, NCIT:C13356; feces (size 1) FMA:64183, NCIT:C13234; re tissue (size 1) FMA:45732, NCIT:C74601; re plasma (size 1) NCIT:C13356, BTO:0000131; gi tissue (size 1) FMA:45732, NCIT:C74601; gi plasma (size 1) NCIT:C13356, BTO:0000131; li tissue (size 1) FMA:45732, NCIT:C74601; li plasma (size 1) NCIT:C13356, BTO:0000131; lu tissue (size 1) FMA:45732, NCIT:C74601; lu plasma (size 1) NCIT:C13356, BTO:0000131

Species
- icg (rest) [re plasma]: symbol Cre_plasma_icg; initial 0; CHEBI:31696; NCIT:C65913
- icg (gastrointestinal tract) [gi plasma]: symbol Cgi_plasma_icg; initial 0; CHEBI:31696; NCIT:C65913
- icg (liver) [li plasma]: symbol Cli_plasma_icg; initial 0; CHEBI:31696; NCIT:C65913
- icg (lung) [lu plasma]: symbol Clu_plasma_icg; initial 0; CHEBI:31696; NCIT:C65913
- icg (venous plasma) [venous plasma]: symbol Cve_icg; initial 0; CHEBI:31696; NCIT:C65913
- icg (arterial plasma) [arterial plasma]: symbol Car_icg; initial 0; CHEBI:31696; NCIT:C65913
- icg (portal vein) [portal plasma]: symbol Cpo_icg; initial 0; CHEBI:31696; NCIT:C65913
- icg (hepatic vein) [hepatic venous plasma]: symbol Chv_icg; initial 0; CHEBI:31696; NCIT:C65913
- icg (feces) [feces]: symbol Afeces_icg; initial 0; CHEBI:31696; NCIT:C65913
- bilirubin (extern) [li plasma]: symbol LI__bil_ext; initial 0.01; fixed; CHEBI:16990; NCIT:C305. Reference range: 0.01 [mmole/l] (~ 1 mg/dl)
- icg (liver) [li tissue]: symbol LI__icg; initial 0; CHEBI:31696; NCIT:C65913
- icg (bile) [bile]: symbol LI__icg_bi; initial 0; CHEBI:31696; NCIT:C65913

Reactions
1. iv icg: (nothing) => icg (venous plasma) [venous plasma]
   rate = Ki_icg * IVDOSE_icg / Mr_icg
   NCIT:C38276
2. inflow rest icg: icg (arterial plasma) [arterial plasma] => icg (rest) [re plasma]
   rate = Qre * Car_icg
   NCIT:C16353, FMA:62955, NCIT:C14250
3. outflow rest icg: icg (rest) [re plasma] => icg (venous plasma) [venous plasma]
   rate = Qre * Cre_plasma_icg
   NCIT:C16353, FMA:62955, NCIT:C14250
4. inflow gastrointestinal tract icg: icg (arterial plasma) [arterial plasma] => icg (gastrointestinal tract) [gi plasma]
   rate = Qgi * Car_icg
   NCIT:C16353, FMA:71132, BTO:0000511, NCIT:C34082
5. outflow gastrointestinal tract icg: icg (gastrointestinal tract) [gi plasma] => icg (portal vein) [portal plasma]
   rate = Qgi * Cgi_plasma_icg
   NCIT:C16353, FMA:71132, BTO:0000511, NCIT:C34082
6. arterial inflow liver icg: icg (arterial plasma) [arterial plasma] => icg (liver) [li plasma]
   rate = (1 - f_shunts) * Qha * Car_icg
7. flow arterial shunts: icg (arterial plasma) [arterial plasma] => icg (hepatic vein) [hepatic venous plasma]
   rate = f_shunts * Qha * Car_icg
8. outflow po icg: icg (portal vein) [portal plasma] => icg (liver) [li plasma]
   rate = (1 - f_shunts) * Qpo * Cpo_icg
9. flow portal shunts: icg (portal vein) [portal plasma] => icg (hepatic vein) [hepatic venous plasma]
   rate = f_shunts * Qpo * Cpo_icg
10. outflow liver icg: icg (liver) [li plasma] => icg (hepatic vein) [hepatic venous plasma]
   rate = (1 - f_shunts) * (Qpo + Qha) * Cli_plasma_icg
11. outflow hepatic vein icg: icg (hepatic vein) [hepatic venous plasma] => icg (venous plasma) [venous plasma]
   rate = Qh * Chv_icg
12. inflow lung icg: icg (venous plasma) [venous plasma] => icg (lung) [lu plasma]
   rate = Qlu * Cve_icg
13. outflow lung icg: icg (lung) [lu plasma] => icg (arterial plasma) [arterial plasma]
   rate = Qlu * Clu_plasma_icg
14. ICG import: icg (liver) [li plasma] => icg (liver) [li tissue]
   modifier: bilirubin (extern) [li plasma] (lowers the rate)
   rate = LI__f_oatp1b3 * LI__ICGIM_Vmax * Vli_tissue * Cli_plasma_icg / (LI__ICGIM_Km * (1 + LI__bil_ext / LI__ICGIM_ki_bil) + Cli_plasma_icg)
   UniProt Q9NPD5 SLCO1B3, NCIT:C106617
   Solute carrier organic anion transporter family member 1B3 (SLCO1B3). Often referred to as OATP1B3. Bilirubin effect was modeled as competitive inhibition.
15. ICG export (bile): icg (liver) [li tissue] => icg (bile) [bile]
   rate = LI__ICGLI2CA_Vmax * Vli_tissue * LI__icg / (LI__ICGLI2CA_Km + LI__icg)
   UniProt P21439 ABCB4
   Phosphatidylcholine translocator ABCB4
16. ICG bile transport: icg (bile) [bile] => icg (feces) [feces]
   rate = LI__ICGLI2BI_Vmax * Vli_tissue * LI__icg_bi
   As simplification transport directly into feces (no information on time course available). No transport proteins involved in the biliary secretion into the duodenum.

Rules and equations
- FVre = 1 - (FVbi + FVgi + FVli + FVlu + FVve + FVar + FVpo + FVhv)
- FQre = 1 - Qh / Qlu
- BSA = 0.024265 * (BW / 1)^0.5378 * (HEIGHT / 1)^0.3964
- CO = BW * COBW * f_cardiac_output
- QC = CO / 1000 * 60
- Vbi = BW * FVbi
- Vgi = BW * FVgi
- Vli = BW * FVli * (1 - resection_rate)
- Vlu = BW * FVlu
- Vre = BW * FVre
- Vve = (1 - HCT) * (BW * FVve - FVve / (FVar + FVve + FVpo + FVhv) * BW * Fblood * (1 - (FVar + FVve + FVpo + FVhv)))
- Var = (1 - HCT) * (BW * FVar - FVar / (FVar + FVve + FVpo + FVhv) * BW * Fblood * (1 - (FVar + FVve + FVpo + FVhv)))
- Vpo = (1 - HCT) * (BW * FVpo - FVpo / (FVar + FVve + FVpo + FVhv) * BW * Fblood * (1 - (FVar + FVve + FVpo + FVhv)))
- Vhv = (1 - HCT) * (BW * FVhv - FVhv / (FVar + FVve + FVpo + FVhv) * BW * Fblood * (1 - (FVar + FVve + FVpo + FVhv)))
- Qlu = QC * FQlu
- Qre = QC * FQre
- Qh = QC * FQh * f_bloodflow * f_exercise
- Qgi = QC * FQgi * f_bloodflow
- Qpo = Qgi
- Qha = Qh - Qpo
- Vre_plasma = Vre * Fblood * (1 - HCT)
- Vre_tissue = Vre * (1 - Fblood)
- Vgi_plasma = Vgi * Fblood * (1 - HCT)
- Vgi_tissue = Vgi * (1 - Fblood)
- Vli_plasma = Vli * Fblood * (1 - HCT)
- Vli_tissue = Vli * (1 - f_tissue_loss) * (1 - Fblood)
- Vlu_plasma = Vlu * Fblood * (1 - HCT)
- Vlu_tissue = Vlu * (1 - Fblood)
- Ki_icg = 0.693 / ti_icg * 60
- Are_plasma_icg = Cre_plasma_icg * Vre_plasma
- Xre_plasma_icg = Are_plasma_icg * Mr_icg
- Mre_plasma_icg = Are_plasma_icg / Vre_plasma * Mr_icg
- Agi_plasma_icg = Cgi_plasma_icg * Vgi_plasma
- Xgi_plasma_icg = Agi_plasma_icg * Mr_icg
- Mgi_plasma_icg = Agi_plasma_icg / Vgi_plasma * Mr_icg
- Ali_plasma_icg = Cli_plasma_icg * Vli_plasma
- Xli_plasma_icg = Ali_plasma_icg * Mr_icg
- Mli_plasma_icg = Ali_plasma_icg / Vli_plasma * Mr_icg
- Alu_plasma_icg = Clu_plasma_icg * Vlu_plasma
- Xlu_plasma_icg = Alu_plasma_icg * Mr_icg
- Mlu_plasma_icg = Alu_plasma_icg / Vlu_plasma * Mr_icg
- Ave_icg = Cve_icg * Vve
- Xve_icg = Ave_icg * Mr_icg
- Mve_icg = Ave_icg / Vve * Mr_icg
- Aar_icg = Car_icg * Var
- Xar_icg = Aar_icg * Mr_icg
- Mar_icg = Aar_icg / Var * Mr_icg
- Apo_icg = Cpo_icg * Vpo
- Xpo_icg = Apo_icg * Mr_icg
- Mpo_icg = Apo_icg / Vpo * Mr_icg
- Ahv_icg = Chv_icg * Vhv
- Xhv_icg = Ahv_icg * Mr_icg
- Mhv_icg = Ahv_icg / Vhv * Mr_icg
- ER_icg = (Car_icg + 1e-07 - (Chv_icg + 1e-07)) / (Car_icg + 1e-07)
- CLinfusion_icg = Ri_icg / Mr_icg / (Cve_icg + 1e-12)
- d(IVDOSE_icg)/dt = (-iv_icg) * Mr_icg + Ri_icg
- d(cum_dose_icg)/dt = Ri_icg

Parameters
conversion_ml_per_l (volume conversion factor) = 1000 ml/l; conversion_l_per_ml (volume conversion factor) = 0.001 l/ml; BW (body weight [kg]) = 75 kg; HEIGHT (height [cm]) = 170 cm; COBW (cardiac output per bodyweight [ml/s/kg]) = 0.833333 ml/s/kg; Fblood (blood fraction of organ volume) = 0.02; HCT (hematocrit) = 0.51; FVgi (fractional tissue volume gastrointestinal tract) = 0.0297 l/kg; FVbi (fractional tissue volume bile) = 0.00071 l/kg; FVli (fractional tissue volume liver) = 0.021 l/kg; FVlu (fractional tissue volume lung) = 0.0076 l/kg; FVve (fractional tissue volume venous) = 0.0587 l/kg
FVar (fractional tissue volume arterial) = 0.0184 l/kg; FVpo (fractional tissue volume portal) = 0.001 l/kg; FVhv (fractional tissue volume hepatic venous) = 0.001 l/kg; FQgi (gastrointestinal tract fractional tissue blood flow) = 0.19; FQh (hepatic (venous side) fractional tissue blood flow) = 0.255; FQlu (lung fractional tissue blood flow) = 1; f_cirrhosis (severity of cirrhosis [0, 0.95]) = 0; f_shunts (fraction of portal venous blood shunted by the liver) = 0; f_tissue_loss (fraction of lost parenchymal liver volume) = 0; f_bloodflow (fractional change of hepatic blood flow) = 1; f_cardiac_output (fractional change of cardiac output) = 1; f_exercise (fractional blood flow change due to exercise) = 1
resection_rate (resection rate) = 0; Mr_icg (Molecular weight icg [g/mole]) = 774.965 g/mole; IVDOSE_icg (IV bolus dose icg [mg]) = 0 mg; ti_icg (injection time icg [s]) = 5 second; Ri_icg (Ri [mg/min] rate of infusion icg) = 0 mg/min; cum_dose_icg (Cumulative dose due to infusion icg) = 0 mg; LI__ICGIM_Vmax (Vmax for icg import) = 0.0369599 mmole/min/l; LI__ICGIM_Km (Km icg of icg import) = 0.0216592 mmole/liter; LI__ICGIM_ki_bil (Ki bilirubin of icg import) = 0.02 mmole/liter; LI__f_oatp1b3 (scaling factor protein amount) = 1; LI__ICGLI2CA_Vmax (Vmax bile export icg) = 0.000943673 mmole/min/l; LI__ICGLI2CA_Km (Km bile export icg) = 0.0123887 mmole/liter
LI__ICGLI2BI_Vmax (Vmax bile transport icg) = 0.000114597 1/min